Relations of Homo sapiens IGSF3 in Comparative Toxicogenomics Database, through Pathway Commons
Gene-to-gene relations here were derived automatically, often by joining two papers through a shared chemical. They need not mean that one gene acts on the other.

IGSF3 has its expression controlled by NOG [PMID 27188386].
IGSF3 is affected by 17beta-estradiol [PMID 19484750, 19619570]; 2,3,7,8-tetrachlorodibenzodioxine [PMID 19619570, 19933214, 34747641]; 5-aza-2'-deoxycytidine [PMID 23300844]; CGP 52608 [PMID 28238834]; FR900359 [PMID 37730182]; Lactic Acid [PMID 30851411]; N(alpha)-methyl-L-tryptophan [PMID 31054353]; Nicotine [PMID 23825647]; S-(1,2-dichlorovinyl)-L-cysteine [PMID 35811015]; acrylamide [PMID 32763439]; afimoxifene [PMID 21233418]; aristolochic acid A [PMID 33212167]; benzo[a]pyrene [PMID 27901495]; beta-naphthoflavone [PMID 32858204]; bisphenol A [PMID 27685785, 31601247]; butanal [PMID 26079696]; calcitriol [PMID 26485663]; cisplatin [PMID 23300844]; cyclosporin A [PMID 27989131]; dorsomorphin [PMID 27188386]; doxorubicin [PMID 29803840]; estrogen [PMID 21233418]; gold molecular entity [PMID 34973136]; leflunomide [PMID 28988120]; lipopolysaccharide [PMID 35811015].
IGSF3 is affected by ribonucleotide; tebuconazole [PMID 30458266]; temozolomide [PMID 31758290]; valproic acid [PMID 21427059, 23179753, 24383497, 25979313, 26272509, 27188386 and 1 more].
IGSF3 is in a complex with RORA.